Possible Homo sapiens genes, matched automatically to the figure's text: ADAM10, EGF, GRB2, IGF2, INSR, JAK1, STAT2, JAK2, PAK1, AKT1, STAT3, IRS1, SRC, TRAF6, PDK1, NLK, GATA3, ATF4, ATF1, FOXO4

Caption: Blue nodes: EGF-specific network components, Red: IGF-2-specific network components, Light blue: Key nodes of the EGF pathway, Yellow: IGF-2.
Paper: Advanced Computational Biology Methods Identify Molecular Switches for Malignancy in an EGF Mouse Model of Liver Cancer. Philip Stegmaier, et al. PLoS One. 2011;6(3):e17738. PMC3065454, Figure 8
Pathway figure: Advanced Computational Biology Methods Identify Molecular Switches for Malignancy in an EGF Mouse Model of Liver Cancer
